hsa-let-7b-5p
Homo sapiens, miRTarBase

Content: experimentally tested microRNA to target interactions; genes are those of the organism named

Repressed targets with strong evidence (49):
- AGO1 (argonaute RISC component 1): Immunohistochemistry, Immunoprecipitaion, Luciferase reporter assay, Northern blot, qRT-PCR, Western blot (site gaaggcagaacgctgttacctca); PMID 23426184
- AKT2 (AKT serine/threonine kinase 2): Luciferase reporter assay, qRT-PCR, Western blot (site UGGGCACAGGCCUGGCUACCUCA); PMID 25288334
- ANAPC1 (anaphase promoting complex subunit 1): Microarray, qRT-PCR, Western blot; PMID 26540468
- AURKB (aurora kinase B): pSILAC, Proteomics;Other, luciferasereporterassay, westernblotting, qrt-pcr; PMID 32856506
- CCNA2 (cyclin A2): Immunoblot, Immunofluorescence, Luciferase reporter assay, qRT-PCR; PMID 18379589
- CCND1 (cyclin D1): Immunoblot, Immunofluorescence, Luciferase reporter assay, qRT-PCR, Reporter assay;Other; immunoblot, Luciferase reporter assay, Northern blot, Western blot (site GUUCCUGUUCACAAUACCUCA); Immunoblot, Microarray, qRT-PCR, Western blot, Annexin V-FITC (site UGAGGUA); PMID 18379589, 20133835, 23806108
- CCND2 (cyclin D2): Luciferase reporter assay; Immunohistochemistry, Luciferase reporter assay, QRTPCR, Western blot; PMID 17699775, 23482325
- CDC25A (cell division cycle 25A): Luciferase reporter assay, Microarray, Western blot; Immunohistochemistry, qRT-PCR, Luciferase reporter assay, Microarray, Western blot, Other; PMID 17699775, 18026111
- CDC25B (cell division cycle 25B): Luciferase reporter assay, Western blotting, qRT-PCR (site GCCTGCGCCAGTCCTGCTACCTCC); PMID 31696971
- CDC34 (cell division cycle 34, ubiquitin conjugating enzyme): Luciferase reporter assay, Western blot (site UAAACUUGCCGAGUUUACCUCAC, UCCUUAGACGACAGACUACCUCA); Immunoblot, qRT-PCR, Western blot; PMID 19126550, 21252116
- CDK6 (cyclin dependent kinase 6): Luciferase reporter assay, Microarray, Western blot; PMID 17699775
- COL3A1 (collagen type III alpha 1 chain): Luciferase reporter assay, Microarray, qRT-PCR; PMID 22995917
- CPEB1 (cytoplasmic polyadenylation element binding protein 1): Luciferase reporter assay, Microarray, qRT-PCR; PMID 22995917
- CPEB3 (cytoplasmic polyadenylation element binding protein 3): Luciferase reporter assay, Microarray, qRT-PCR; PMID 22995917
- CTHRC1 (collagen triple helix repeat containing 1): Luciferase reporter assay, qRT-PCR, Western blot (site UUUAAUUUUCAUUUGCUACCUCU, UUUAAUUUUCAUUUGACGAAGUU); Luciferase reporter assay, Western blotting, qRT-PCR, Immunofluorescence (site UUAAUUUUCAUUUGCUACCUCU); PMID 25510669, 34950211
- CYP2J2 (cytochrome P450 family 2 subfamily J member 2): Luciferase reporter assay, qRT-PCR, Western blot; PMID 22761738
- E2F2 (E2F transcription factor 2): Immunofluorescence, Luciferase reporter assay, qRT-PCR, Western blot; PMID 27520092
- EDN1 (endothelin 1): PAR-CLIP, luciferasereporterassay, qrt-pcr; PMID 33314303
- EZH2 (enhancer of zeste 2 polycomb repressive complex 2 subunit): qRT-PCR, Western blot; PMID 25611389
- GNG5 (G protein subunit gamma 5): Luciferase reporter assay, Western blotting, qRT-PCR, Flow cytometry (site cagucCUUAACAU---CUACCUCu); PMID 36643646
- HAS2 (hyaluronan synthase 2): Luciferase reporter assay, Western blotting, qRT-PCR, Flow cytometry; PMID 31736114
- HMGA1 (high mobility group AT-hook 1): Luciferase reporter assay, Microarray, qRT-PCR, Western blot; PMID 23798998
- HMGA2 (high mobility group AT-hook 2): Luciferase reporter assay, qRT-PCR (site CGCCAACGTTCGATTTCTACCTCA, AGACCTGAATACCACTTACCTCA); Immunohistochemistry, Luciferase reporter assay, QRTPCR, Western blot; Luciferase reporter assay; Luciferase reporter assay, qRT-PCR, Other, Immunohistochemistry, QRTPCR, Western blot, PAR-CLIP, HITS-CLIP; PMID 17437991, 23482325, 23318420, 20144549
- HRAS (HRas proto-oncogene, GTPase): Immunoblot, qRT-PCR, Western blot; PMID 21252116
- IFNB1 (interferon beta 1): ELISA, Luciferase reporter assay, qRT-PCR (site GAUCUCCUAGCCUGUGCCUCU); PMID 20130213
- IGF1R (insulin like growth factor 1 receptor): Immunohistochemistry, Luciferase reporter assay, QRTPCR, Western blot; Western blotting, Microarray, qRT-PCR, RNA-seq, in vitro cullelar assays, Flow cytometry (site UUCACAAGCCUCCUGUACCUCAG); PMID 23482325, 35111808
- IGF2BP1 (insulin like growth factor 2 mRNA binding protein 1): Immunoblot, qRT-PCR, Western blot; Immunofluorescence, Luciferase reporter assay, qRT-PCR, Western blot (site GUAUAAAUGGAUUAACUACCUCA, GUAUAAAUGGAUUAACUCUUGU); PMID 21252116, 23824794
- IGF2BP2 (insulin like growth factor 2 mRNA binding protein 2): Immunohistochemistry, Luciferase reporter assay, QRTPCR, Western blot; Luciferase reporter assay, Western blotting, qRT-PCR, Immunoprecipitaion (IP) (site AAACACACAGAAGAAGCUACCUCA//UACCUCAGGUGUUUUUACCUCAG); PMID 23482325, 38443392
- IRS2 (insulin receptor substrate 2): Flow, Luciferase reporter assay, qRT-PCR, Western blot (site AAAACGACCACAGUC--CUACCUCA, AAAACGACCACAGUC--CUAGGUCA); PMID 24810113
- LGR4 (leucine rich repeat containing G protein-coupled receptor 4): Flow, Luciferase reporter assay, qRT-PCR, Western blot; PMID 27179410
- LIN28A (lin-28 RNA binding posttranscriptional regulator A): Luciferase reporter assay, Reporter assay (site tgcacagcctattgaactacctca); Luciferase reporter assay, Other, Reporter assay, qrt-pcr; PMID 15131085, 32697599
- LIN28B (lin-28 RNA binding posttranscriptional regulator B): Luciferase reporter assay (site GUUUACAGCAAAAGGCUACCUCA, AAACCAAAUAACUUAUACCUUUA); PMID 16971064
- MTPN (myotrophin): Reporter assay; PMID 15806104
- NKD1 (NKD inhibitor of Wnt signaling pathway 1): Luciferase reporter assay, Western blotting, qRT-PCR (site GAAGAUAAACAGCUGCUACCUCU); PMID 36445120
- NR2E1 (nuclear receptor subfamily 2 group E member 1): immunoblot, Luciferase reporter assay, Northern blot, Western blot (site GCACAGGCUGAGCCAGGUUCUGCCUCU); PMID 20133835
- NRAS (NRAS proto-oncogene, GTPase): Luciferase reporter assay; PMID 17699775
- PRDM1 (PR/SET domain 1): Immunohistochemistry, Luciferase reporter assay, qRT-PCR, Western blot (site UGUUCAACAACAGUUACCUCA); PMID 20651244
- RDH10 (retinol dehydrogenase 10): pSILAC, Luciferase reporter assay, Proteomics;Other; PMID 18668040
- RUNX2 (RUNX family transcription factor 2): Luciferase reporter assay, Western blotting, qRT-PCR (site ACTCTATTAATGTCTAAACTACTTAA); PMID 36611957
- SEMA4C (semaphorin 4C): Western blotting, Immunoprecipitaion (IP), RNA-seq, Immunofluorescence (site UUGCACAGGCACCAGCUACCUCA); PMID 35261797
- SERP1 (stress associated endoplasmic reticulum protein 1): Luciferase reporter assay, Western blotting, Immunoprecipitaion (IP), Immunofluorescence, ELISA; PMID 32534478
- SNHG16 (small nucleolar RNA host gene 16): Luciferase reporter assay, Western blotting, qRT-PCR (site ATGATCTCTGCAACCTC); PMID 31696971
- SOCS1 (suppressor of cytokine signaling 1): PAR-CLIP, luciferasereporterassay, westernblotting, qrt-pcr (site CUGAACUCGCACCUCCUACCUCU); PMID 33005103
- STAT1 (signal transducer and activator of transcription 1): ELISA, Luciferase reporter assay, qRT-PCR; PMID 33005103
- STAT5A (signal transducer and activator of transcription 5A): ELISA, Luciferase reporter assay, qRT-PCR; PMID 33005103
- TGFBR1 (transforming growth factor beta receptor 1): GFP reporter assay, Western blot, ELISA (site GGGAGGUCAAUUGUUCUACCUCA); PMID 24978044
- TLR4 (toll like receptor 4): Luciferase reporter assay (site AGUCAUUUCAACUCUUACCUCAU, AGUCAUUUCAACUCUAUGGAGUU); PMID 23437218
- TNFRSF10B (TNF receptor superfamily member 10b): qRT-PCR, Western blot; PMID 24120475
- UHRF1 (ubiquitin like with PHD and ring finger domains 1): pSILAC, Proteomics;Other, luciferasereporterassay, westernblotting, qrt-pcr; PMID 31873045

Tested and not found to be a functional target (6):
- ACTG1 (actin gamma 1): Luciferase reporter assay, Reporter assay;Other; PMID 15131085
- ACVR1 (activin A receptor type 1): Luciferase reporter assay, Microarray, qRT-PCR; PMID 22995917
- CCNA1 (cyclin A1): Reporter assay; PMID 18379589
- CPEB4 (cytoplasmic polyadenylation element binding protein 4): Luciferase reporter assay, Microarray, qRT-PCR; PMID 22995917
- LRIG1 (leucine rich repeats and immunoglobulin like domains 1): Luciferase reporter assay, Microarray, qRT-PCR; PMID 22995917
- RPIA (ribose 5-phosphate isomerase A): Luciferase reporter assay, Reporter assay;Other; PMID 15131085

Weak evidence from CLASH, PMID 23622248 (481):
AATF, ABCB8, ABCF1, ABL1, ACTB, ACTN4, ADCK2, ADCY1, ADGRL2, ADIPOR2, ADNP, ADRM1, AFF4, AFG1L, AGFG2, AGO2, AHCYL1, AIDA, ALDH7A1, AMPH, ANKRD17, ANKRD52, ANTXR1, AP3M1, APPL1,
AR, ARHGAP26, ARHGEF5, ARID3B, ARL6IP1, ARPP19, ASIC1, ASPA, ASPSCR1, ATE1, ATOX1, ATP1A1, ATXN1L, ATXN2, ATXN2L, AUP1, BAG6, BAHD1, BAZ2A, BBS7, BCAS4, BCAT1, BCOR, BCORL1, BFSP1,
BIRC5, BMP7, BNIP3L, BRD2, BRPF1, BRPF3, BTBD9, BTG2, C11orf52, C1GALT1, C5orf15, C5orf24, C6orf62, CACNG8, CBX5, CBX6, CCDC186, CCDC71, CCNB1, CCNB2, CCND3, CCNG1, CD151, CD2BP2, CD81,
CD99, CEP126, CHD7, CIZ1, CKAP2, CKB, CKS2, CLCA2, CLINT1, CNNM3, CNOT1, CNOT2, CPTP, CSNK2A1, CTBP2, CTCF, CTR9, CUL2, CUX1, CYP1A2, CYSTM1, DAB2IP, DBNDD2, DBNL, DCAF7,
DCTD, DDX17, DDX18, DDX20, DEDD, DELE1, DENND4B, DENR, DFFA, DHTKD1, DHX9, DNAJC8, DNMBP, DPYSL5, DRAXIN, DYNC1H1, E2F3, E2F7, EAF1, EEF1A1, EEF2, EFCAB14, EIF2AK1, EIF3C, EIF3D,
ELK4, ELMOD2, ENTPD4, ENTPD6, EP300, EPB41L3, ERAP2, ERCC1, ETFA, FAM131A, FANCD2, FBXW2, FEN1, FGFRL1, FLII, FLNA, FOXRED2, FSTL1, FTO, FXR2, GABPB2, GALNT11, GAPDH, GATA6, GBF1,
GCN1, GDF11, GDPD5, GET3, GGPS1, GNAS, GNB1, GPATCH1, GPHN, GPI, GPM6B, GSK3A, GTF3C1, GYG1, H1-2, H3C2, HADHA, HAND1, HARS1, HAUS6, HCFC1, HES1, HGS, HIF1A, HIPK1,
HK1, HMGB1, HMGCS1, HNRNPF, HNRNPL, HNRNPUL1, HOXD11, HSF2, HSP90AA1, HSPA1B, HSPA8, HTT, HUWE1, HYCC1, IARS2, IBA57, IGHMBP2, IGSF8, IL17RC, INTS1, IP6K1, IPCEF1, IPO11, IPO7, IRF2BP2,
IRS4, ISOC2, ITGB5, JAG1, KCNC4, KDELR1, KDM4A, KHSRP, KIAA1549, KIAA1586, KIF1C, KIFC1, KLHL11, KPNA6, KXD1, L3MBTL4, LACTB2, LARP1, LMAN2, LRATD2, LRRC41, LTA4H, MAB21L1, MANSC1, MAP4,
MAPK1, MARCHF6, MBD6, MCM4, MCM7, MDM4, MED13, MED14, MED25, MED28, MEF2C, MIB1, MIDN, MIEN1, MIER2, MMACHC, MOV10, MPND, MRPL37, MRPS11, MSANTD2, MSI1, MSN, MT-ATP6, MT-CO1,
MT-CO2, MT-CO3, MT-ND1, MT-ND2, MT-ND4, MT-ND4L, MT-ND5, MTSS2, MTUS1, MYC, MYO1C, NAA10, NAA20, NABP2, NACA, NBPF15, NCAPD2, NCOA5, NCOR1, NDRG1, NDUFA10, NEK9, NFATC1, NFATC3, NFKBIA,
NFU1, NHSL1, NME4, NOMO3, NPTN, NRDC, NSUN2, NT5DC2, NUCKS1, NUP153, NUSAP1, OCLN, OSTM1, OTUB1, OXR1, PA2G4, PABPC1, PAK1, PALD1, PAPOLA, PAX3, PCBP2, PCGF3, PCYT2, PDCL3,
PDP2, PDS5A, PER1, PEX6, PFKM, PFN1, PGM1, PHKA1, PIGG, PIP4P1, PLK1, PLXNB2, POLR2A, POLR3G, POTEG, PPARGC1A, PPP1R12C, PPP1R16B, PPP2R2A, PPP2R5E, PPRC1, PRAF2, PRDM4, PRKAA2, PRKD1,
PRPF19, PRPF8, PRRC2B, PRTG, PSD3, PSMG4, PTGES2, PTGFRN, PTP4A2, PTPN23, PTTG1, QKI, RAB10, RAI1, RALB, RALGAPB, RBBP6, RBM12, RBM22, RBPJ, REPS1, RFFL, RIOK3, RNASE10, RNF115,
RPAP1, RPL12, RPL18, RPL18A, RPS24, RPS4X, RPSA, RRBP1, RXRB, SAFB, SALL2, SC5D, SCAF8, SCML2, SERBP1, SETD5, SF3B1, SFMBT1, SH3PXD2A, SIKE1, SKI, SLC10A3, SLC25A4, SLC33A2, SLC35F1,
SLF2, SMARCB1, SMARCC2, SMC1A, SMG1, SMG7, SNRPA, SNRPE, SNX12, SON, SOX13, SP1, SPATA12, SPN, SPRING1, SPTBN2, SRCAP, ST13, STEAP3, STIP1, STK38, SUMO2, SUPT16H, SUPT20H, SYNE2,
SZRD1, TBC1D20, TENM3, TERF2IP, THOC5, TIAM1, TIMCC, TIMM50, TJP1, TLCD3A, TLN1, TLNRD1, TMEM115, TMEM63B, TNFSF12, TNPO1, TNRC6B, TOR4A, TOX3, TPD52L2, TPM4, TPT1, TRAPPC1, TRIM28, TSEN15,
TSPAN3, TUBA1B, TUBA1C, TUBB, TUBGCP3, TUT1, TUT4, TXLNA, TXNL4A, UBA1, UBE2A, UBE2Q1, UCK1, UNC13B, USP14, USP22, USP54, UTRN, VIRMA, VPS28, VPS41, WASF1, WASL, WBP11, WDCP,
WDR25, WDR26, WDR3, WDR55, WNK1, XYLT2, YEATS2, YIPF3, YLPM1, YTHDC1, YWHAE, YWHAZ, ZC3HAV1, ZCCHC9, ZER1, ZFHX4, ZMYM2, ZNF106, ZNF148, ZNF207, ZNF3, ZNF317, ZNF426, ZNF507, ZNF581,
ZNF606, ZNF629, ZNF652, ZNF687, ZNF805, ZNF841

Weak evidence from HITS-CLIP, PMID 19536157 (2):
NAP1L1, PAFAH2

Weak evidence from HITS-CLIP, PMID 23313552 (13):
PRSS22, ZNF443, NHLRC2, POLR3D, CHTOP, AMD1, DNAJC28, FPR1, KIAA1328, IPO9, ZNF799, ZNF417, ADH5

Weak evidence from HITS-CLIP, PMID 23706177 (21):
- DNAH9 (dynein axonemal heavy chain 9)
- MTX3 (metaxin 3)
- COX6B1 (cytochrome c oxidase subunit 6B1)
- ITGA3 (integrin subunit alpha 3)
- RAB19 (RAB19, member RAS oncogene family)
- DTX3L (deltex E3 ubiquitin ligase 3L)
- ZNF738 (zinc finger protein 738)
- STAT2 (signal transducer and activator of transcription 2)
- ARL8B (ARF like GTPase 8B)
- PHACTR4 (phosphatase and actin regulator 4)
- PRIM2 (DNA primase subunit 2)
- ZNF578 (zinc finger protein 578)
- SLC38A7 (solute carrier family 38 member 7)
- ZNF584 (zinc finger protein 584)
- SAR1A (secretion associated Ras related GTPase 1A)
- ZFAND4 (zinc finger AN1-type containing 4)
- CPA4 (carboxypeptidase A4)
- BRI3BP (BRI3 binding protein)
- EIF4A3 (eukaryotic translation initiation factor 4A3)
- SLC19A3 (solute carrier family 19 member 3)
- RFC2 (replication factor C subunit 2)

Weak evidence from HITS-CLIP, PMID 23824327 (3):
- ZNF556 (zinc finger protein 556)
- FMO4 (flavin containing dimethylaniline monoxygenase 4)
- RWDD1 (RWD domain containing 1)

Weak evidence from Immunoblot, Microarray, qRT-PCR, PMID 25578966 (1):
- CDKN1B (cyclin dependent kinase inhibitor 1B)

Weak evidence from Immunoblot, PMID 18812516 (1):
DICER1

Weak evidence from Microarray, PMID 17699775 (27):
- AGO3 (argonaute RISC catalytic component 3)
- ARID3A (AT-rich interaction domain 3A)
- AURKA (aurora kinase A)
- CBFB (core-binding factor subunit beta)
- CCNF (cyclin F)
- CCNJ (cyclin J)
- CDCA7 (cell division cycle associated 7)
- CPED1 (cadherin like and PC-esterase domain containing 1)
- DLC1 (DLC1 Rho GTPase activating protein)
- DMD (dystrophin)
- DZIP1 (DAZ interacting zinc finger protein 1)
- E2F5 (E2F transcription factor 5)
- E2F6 (E2F transcription factor 6)
- FARP1 (FERM, ARH/RhoGEF and pleckstrin domain protein 1)
- GPX7 (glutathione peroxidase 7)
- GTF2I (general transcription factor IIi)
- GZF1 (GDNF inducible zinc finger protein 1)
- NXT2 (nuclear transport factor 2 like export factor 2)
- PDE12 (phosphodiesterase 12)
- PLAGL2 (PLAG1 like zinc finger 2)
- RCAN1 (regulator of calcineurin 1)
- RRM2 (ribonucleotide reductase regulatory subunit M2)
- SIGMAR1 (sigma receptor chaperone 1)
- SOX9 (SRY-box transcription factor 9)
- SSR1 (signal sequence receptor subunit 1)
- TAB2 (TGF-beta activated kinase 1 (MAP3K7) binding protein 2)
- YAP1 (Yes1 associated transcriptional regulator)

Weak evidence from Microarray, qRT-PCR, PMID 18026111 (1):
BCL7A

Weak evidence from PAR-CLIP, PMID 20371350 (14):
VCF1, ABHD17C, TGOLN2, EMILIN2, SURF4, PARP16, BACH1, TRIM71, PEG10, THYN1, CALU, ZBTB37, C1orf21, GOLGA4

Weak evidence from PAR-CLIP, PMID 21572407 (39):
SLC16A9, ZNF460, ZNF611, ARIH1, ASPNAT, ZNF264, PM20D2, ACTA1, HASPIN, MAPK6, PMPCA, NAA30, FBXL20, FAM222B, LRIG3, SALL3, MXD1, ECHDC1, MSI2, C19orf47, MCF2L2, TGFBR3, EPHA4, COLEC12, RAD18,
DUSP1, UBXN2B, CDKN1A, SUOX, PDZD8, TXLNG, ZNF200, PRORP, BEND4, CCNT2, USP38, PLEKHA3, CDV3, DNAL1

Weak evidence from PAR-CLIP, PMID 22012620 (4):
LEFTY1, OPRL1, RRAD, SOD2

Weak evidence from PAR-CLIP, PMID 22100165 (6):
ANKRD46, ATP6V1G1, COXFA4P1, FMNL3, KIF27, ZNF774

Weak evidence from PAR-CLIP, PMID 22291592 (4):
SLC12A7 TBC1D19 PLEKHO1 SNX17

Weak evidence from PAR-CLIP, PMID 23446348 (21):
TRMO, DNA2, IKZF3, ZNF644, DIABLO, ESPL1, ONECUT2, ZNF566, FIGN, TSLIG1, C1orf210, FZD9, NCKIPSD, DVL3, CD59, IGDCC4, FERRY3, ZCCHC3, STK4, AK4, YOD1

Weak evidence from PAR-CLIP, PMID 23592263 (71):
ABT1 ACOT9 AHCYL2 AHR AP1S1 AREL1 ATG12 ATXN7L3 ATXN7L3B BZW1 C19orf53 C1RL CEP120 COL8A1 CRY2 DISC1 EFHD2 FAM43A FXN GABPB1 H2BC12 HERPUD1 ICOSLG IFNLR1 KCTD21
KIAA0930 KLHDC8B KREMEN1 LIMD2 LRRC20 LYN MAP2K7 MEIS3P1 MIEF1 MLLT10 MRPL12 NKAPD1 NOA1 NOM1 NR6A1 NUCB2 OPA3 PGM2L1 PLXND1 PMAIP1 POFUT3 POLR2D PPP1R15B QDPR RAB40C
RABL2A RABL2B RHD RIMOC1 RNF144B RRM1 SACK1G SLC11A2 SLC20A1 SYNJ2BP THEM6 TNFSF9 TSC22D2 TUBB2A VCL YAE1 ZBTB5 ZC3HAV1L ZNF28 ZNF587 ZNF8

Weak evidence from PAR-CLIP, PMID 24398324 (24):
KMT2D, NCOA3, SMCR8, SDR42E1, SMARCAD1, PLCG2, NSD1, RAB11FIP4, SUMO1, RNFT1, CLDN12, CEP135, ACER2, SLC5A6, GGA3, SLC10A7, KPNA5, H2BC5, STRN, MFSD8, MBD2, CELF1, NHLRC3, RNF44

Weak evidence from PAR-CLIP, PMID 26701625 (23):
- CASTOR2 (cytosolic arginine sensor for mTORC1 subunit 2)
- CRX (cone-rod homeobox)
- CXCL8 (C-X-C motif chemokine ligand 8)
- DYRK3 (dual specificity tyrosine phosphorylation regulated kinase 3)
- FNDC9 (fibronectin type III domain containing 9)
- GATM (glycine amidinotransferase)
- GPAT4 (glycerol-3-phosphate acyltransferase 4)
- KIAA1143 (KIAA1143)
- MARCKSL1 (MARCKS like 1)
- MEF2D (myocyte enhancer factor 2D)
- MYO18A (myosin XVIIIA)
- PBX2 (PBX homeobox 2)
- PDLIM5 (PDZ and LIM domain 5)
- PLD3 (phospholipase D family member 3)
- POLL (DNA polymerase lambda)
- POTEM (POTE ankyrin domain family member M)
- RHBDF2 (rhomboid 5 homolog 2)
- SOCS7 (suppressor of cytokine signaling 7)
- SYT1 (synaptotagmin 1)
- TOMM40L (translocase of outer mitochondrial membrane 40 like)
- TRAPPC10 (trafficking protein particle complex subunit 10)
- TUBB4A (tubulin beta 4A class IVa)
- ZNF609 (zinc finger protein 609)

Weak evidence from PAR-CLIP, PMID 27292025 (10):
AQP6 IL6R MAGEA12 MAGEA3 MAGEA6 PDGFB PRR5-ARHGAP8 STX3 TMED4 USP47

Weak evidence from Proteomics, PMID 18668040 (307):
ABCB10, ABCC1, ACACA, ACP3, ACSL1, AGL, AHCTF1, AKR1A1, ANKZF1, ANP32E, ANXA8, ANXA8L1, APRT, ARCN1, ARFIP2, ARHGAP17, ASCC3, ATG4B, ATG9A, ATP2A2, BAG5, BAZ1A, BAZ1B, BGLAP, BZW2,
CA12, CCDC134, CCNK, CCNY, CDCA8, CENPB, CENPV, CHAF1A, CHD1, CHD3, CHD4, CHMP3, CHRAC1, CLPX, CLUH, CMC1, CNDP2, COIL, COPG1, COPS2, COX7B, CPSF1, CRKL, CS, CTPS1,
CUL1, CUL3, CYRIB, DCD, DDX10, DDX21, DDX28, DDX41, DDX49, DHX16, DHX33, DIAPH1, DLAT, DNAAF5, DNAJC1, DNAJC11, DNM3, DPF2, DRG2, DSG2, EEF1E1, EHD4, EIF2B3, EIF4A1, EIF4A2,
EIF4G2, ELOVL1, EMC6, ENG, ERGIC2, ERGIC3, ERO1A, F2, FASTKD4, FLAD1, FOXK1, FOXRED1, GALNT2, GAPVD1, GATC, GEMIN5, GFM2, GLB1, GLO1, GPATCH4, GSPT1, GSR, GTF3C4, GYS2, HELLS,
HS2ST1, IDI1, IGF2BP3, IGSF3, IMPDH1, IMPDH2, INPPL1, INTS11, INTS14, INTS5, INTS7, IPO8, KCTD12, KIDINS220, KIF2A, LBR, LDLR, LLPH, LPCAT3, LPGAT1, LPL, LRRC40, LRRC47, LRRC8A, LSG1,
LSM6, LZIC, MAP2K2, MAP7, MARS1, MAT2B, MCAT, MIOS, MIPEP, MKRN2, MOB1A, MOB1B, MPG, MRM3, MRPL47, MTFP1, MYCBP, MYO1E, NAA15, NAA50, NAF1, NARS2, NDUFAF7, NHERF1, NIPBL,
NLE1, NME6, NOL6, NOLC1, NOP14, NOP53, NSA2, NSMCE4A, NUBP2, NUP155, NUP214, NUP35, NVL, ORC4, OSBPL10, OXA1L, OXNAD1, PAAF1, PAFAH1B3, PAPSS1, PARVB, PCCB, PCYT1A, PCYT1B, PDCD10,
PDCD11, PDHX, PDK1, PDPR, PEX11B, PGM3, PIGU, PIH1D1, PITHD1, PLCB3, PLXDC2, PMF1, POLR1A, POLR1B, POLR2H, POLR2L, POLR3B, POM121C, POP1, PPID, PPM1G, PRKAR2A, PRPS1, PRXL2A, PSMD9,
PSME3, PTCD1, PTGR3, PUM1, PUS1, PVR, PYCR3, QARS1, QRSL1, RAB38, RAB3GAP2, RANBP6, RAP2C, RBFOX1, RBFOX2, RBM12B, RBM34, RCC1L, RDX, REEP4, RIOK2, RNF40, RNMT, RO60, RRP7A,
RTCA, SCAF4, SCAMP1, SCD, SCRN1, SDAD1, SEC11A, SEC16A, SEC23B, SEMG2, SEPTIN4, SH3GLB1, SLC25A1, SLC25A12, SLC25A19, SLC27A2, SLC30A1, SLC30A7, SLC38A1, SLC38A2, SLC38A5, SMARCA1, SMARCA4, SMARCC1, SMARCD1,
SP100, SPR, SPRYD7, STIM1, SYNE1, SYNGR2, TAF9, TBC1D13, TBC1D15, TCOF1, TES, TIMM23, TIMM8A, TIMM9, TMED5, TMEM167A, TMEM201, TMEM33, TMEM65, TMTC3, TOE1, TPBG, TPP2, TRIM24, TRIP12,
TRNT1, TRUB2, TST, TTLL12, TUBGCP2, UBA3, UBAP2L, UBE2D2, UBE2D3, UBE2I, UBE2M, UBXN8, UCK2, UNC13D, USO1, USP10, USP15, UTP15, UTP6, VAMP3, VPS51, VWA8, WARS2, WDR33, WDR4,
WDR74, WDR75, WLS, XPO5, XPO7, XRN1, ZC3H11A

Weak evidence from pSILAC, PMID 18668040 (2):
HGH1, MARS2

Weak evidence from pSILAC, Proteomics, PMID 18668040 (6):
- CHPF2 (chondroitin polymerizing factor 2)
- MMS22L (MMS22 like, DNA repair protein)
- NAA25 (N-alpha-acetyltransferase 25, NatB auxiliary subunit)
- NAA40 (N-alpha-acetyltransferase 40, NatD catalytic subunit)
- PRRC2A (proline rich coiled-coil 2A)
- RRP1B (ribosomal RNA processing 1B)

Weak evidence from pSILAC, Proteomics;Other, PMID 18668040 (83):
- ATAD3B (ATPase family AAA domain containing 3B)
- RHOB (ras homolog family member B)
- POLD2 (DNA polymerase delta 2, accessory subunit)
- MRM1 (mitochondrial rRNA methyltransferase 1)
- AKAP8 (A-kinase anchoring protein 8)
- DUSP23 (dual specificity phosphatase 23)
- GTPBP3 (GTP binding protein 3, mitochondrial)
- VMA22 (vacuolar ATPase assembly factor VMA22)
- CDIPT (CDP-diacylglycerol--inositol 3-phosphatidyltransferase)
- THBS1 (thrombospondin 1)
- ODR4 (odr-4 GPCR localization factor homolog)
- MTRR (5-methyltetrahydrofolate-homocysteine methyltransferase reductase)
- TYMS (thymidylate synthetase)
- TRABD (TraB domain containing)
- SLC25A13 (solute carrier family 25 member 13)
- MRPS24 (mitochondrial ribosomal protein S24)
- PRIM1 (DNA primase subunit 1)
- TAF9B (TATA-box binding protein associated factor 9b)
- OTULINL (OTU deubiquitinase with linear linkage specificity like)
- FADS2 (fatty acid desaturase 2)
- CIAO1 (cytosolic iron-sulfur assembly component 1)
- NEDD4 (NEDD4 E3 ubiquitin protein ligase)
- UGT8 (UDP glycosyltransferase 8)
- SLC25A24 (solute carrier family 25 member 24)
- CSNK1D (casein kinase 1 delta)
- DCTPP1 (dCTP pyrophosphatase 1)
- GRPEL2 (GrpE like 2, mitochondrial)
- RBM19 (RNA binding motif protein 19)
- DHX57 (DExH-box helicase 57)
- CAPG (capping actin protein, gelsolin like)
- RHOG (ras homolog family member G)
- GDE1 (glycerophosphodiester phosphodiesterase 1)
- CHMP2A (charged multivesicular body protein 2A)
- CIAO2A (cytosolic iron-sulfur assembly component 2A)
- SNAP23 (synaptosome associated protein 23)
- ATP6V1F (ATPase H+ transporting V1 subunit F)
- ALG3 (ALG3 alpha-1,3- mannosyltransferase)
- GYS1 (glycogen synthase 1)
- CALCOCO2 (calcium binding and coiled-coil domain 2)
- SLC25A32 (solute carrier family 25 member 32)
- PGRMC1 (progesterone receptor membrane component 1)
- MGME1 (mitochondrial genome maintenance exonuclease 1)
- PTGS2 (prostaglandin-endoperoxide synthase 2)
- CDKAL1 (CDKAL1 threonylcarbamoyladenosine tRNA methylthiotransferase)
- MRPS33 (mitochondrial ribosomal protein S33)
- SCYL1 (SCY1 like pseudokinase 1)
- COMMD9 (COMM domain containing 9)
- IFRD1 (interferon related developmental regulator 1)
- IPO4 (importin 4)
- VPS39 (VPS39 subunit of HOPS complex)
- POM121 (POM121 transmembrane nucleoporin)
- PPP1R7 (protein phosphatase 1 regulatory subunit 7)
- PXDN (peroxidasin)
- CARHSP1 (calcium regulated heat stable protein 1)
- DUSP12 (dual specificity phosphatase 12)
- NXN (nucleoredoxin)
- DSP (desmoplakin)
- GEMIN7 (gem nuclear organelle associated protein 7)
- ERC1 (ELKS/RAB6-interacting/CAST family member 1)
- GGCT (gamma-glutamylcyclotransferase)
- SLC35F6 (solute carrier family 35 member F6)
- IFIT5 (interferon induced protein with tetratricopeptide repeats 5)
- ATP6V0A1 (ATPase H+ transporting V0 subunit a1)
- MLLT1 (MLLT1 super elongation complex subunit)
- AARSD1 (alanyl-tRNA synthetase domain containing 1)
- ADGRG1 (adhesion G protein-coupled receptor G1)
- CEMIP2 (cell migration inducing hyaluronidase 2)
- EDEM3 (ER degradation enhancing alpha-mannosidase like protein 3)
- KYAT3 (kynurenine aminotransferase 3)
- NCAPG2 (non-SMC condensin II complex subunit G2)
- RPP38 (ribonuclease P/MRP subunit p38)
- ARL15 (ARF like GTPase 15)
- POLR2C (RNA polymerase II subunit C)
- SPRYD4 (SPRY domain containing 4)
- SLC1A4 (solute carrier family 1 member 4)
- TTC9C (tetratricopeptide repeat domain 9C)
- RRP8 (ribosomal RNA processing 8)
- DOCK5 (dedicator of cytokinesis 5)
- SPCS3 (signal peptidase complex subunit 3)
- MAP7D1 (MAP7 domain containing 1)
- FNDC3A (fibronectin type III domain containing 3A)
- TRMT1 (tRNA methyltransferase 1)
- NUDT19 (nudix hydrolase 19)

Weak evidence from qRT-PCR, PMID 17942906 (4):
- PDGFRA (platelet derived growth factor receptor alpha): Luciferase reporter assay, Microarray, qRT-PCR; PMID 22995917
- SCAMP3 (secretory carrier membrane protein 3)
- HNRNPDL (heterogeneous nuclear ribonucleoprotein D like)
- BIRC6 (baculoviral IAP repeat containing 6)
